Pathway figure: S1PR function in osteogenic cells
Paper: The Ying and Yang of Sphingosine-1-Phosphate Signalling within the Bone. Kathryn Frost, et al. Int J Mol Sci. 2023 Apr;24(8). PMC10139073, F2
Text mining of the figure suggests these Homo sapiens genes: S1PR1, S1PR2, S1PR3, MT-CO2, S1PR4, RHO, CTNNB1, RUNX2, SPHK1

Caption: S1PR function in osteogenic cells. Schematic representation of the downstream signalling from S1PRs in osteoclast precursors (OCPs), osteoclasts (OCs), osteoblast precursors (OBPs), and osteoblasts (OBs). S1PRs are G-protein coupled receptors that activate various pathways and are present at different stages of OB and OC differentiation [17]. Within OCPs, S1PR1 and S1PR2 alter OC maturation via activation of Rho and Rac signalling pathways [24]. S1P can increase OCPs differentiation via Cox2, although the mechanism is not fully understood [24]. Although S1PR1-4 are expressed in OCs, the role of S1PR3 and S1PR4 are not currently understood [30]. S1PR1/2 can alter OC migration but the mechanisms underpinning this remain unclear. S1PR2 appears to be essential for OC activation. Within OBs, S1PR1 mediates OB differentiation via PI3K/AKT signalling and regulates migration via JAK/STAT signalling [31], resulting in chemoattraction in response to S1P [31], whereas S1PR2 increases OB differentiation via RhoA/ROCK/Smad signalling [30] and can also act through FAK/PI3K/AKT signalling to promote chemorepulsion. In OBs, S1PR1 increases OB proliferation [32] and survival via MAPK and PI3K signalling. S1PR1-3 are involved in mediating OB maturation through as of yet unknown signalling pathways. Activation of SphK1 in OBs promotes osteoblast maturation via autocrine S1P signalling through S1PR3 [23]. The function of S1PR4 in OBs is currently unknown. Created in Biorender.com.
